Growth hormone signaling pathway analysis using Ingenuity Molecule Activity Predictor (MAP)
Messenger RNA sequencing and pathway analysis provide novel insights into the biological basis of chickens’ feed efficiency. Nan Zhou, et al. BMC Genomics. 2015;16(1):195. PMC4414306, Figure 4

Growth hormone signaling pathway analysis using Ingenuity Molecule Activity Predictor (MAP). MAP predicts the upstream and downstream effects of the mapped genes on growth hormone signaling pathway and hypothesizes the overall states of this pathway. Red and green symbols indicate genes up- and down-regulated in high-FE chickens, respectively. Orange and blue nodes indicate genes predicted to be activated or inhibited in the high-FE chickens, respectively. The color intensity is proportional to the degree of fold change. Edges between the nodes are colored orange when leading to the activation of downstream genes, blue when inhibiting downstream genes. Yellow edges indicate that the states of downstream genes are inconsistent with the prediction based on previous findings.

Possible Homo sapiens genes, matched automatically to the figure's text: JAK2, IRS1, STAT3, STAT1, PDK1, SRF, ELK1, CEBPA, IGF2, A2M
